Organism: Homo sapiens

Regulation collected from pathway and interaction resources:
CTNNB1 (Catenin beta-1) induces transcription of [this gene product] [TFactS; PMID 12782598]
Small molecules without a cited paper, each acts on [this gene product]: 57379345, 5743, 68165256 [CancerDrugsDB]
Binding partners, no direction known: [this gene product] [BioGRID, HINT, HPRD, Lit-BM-17; PMID 12144777, 2137335]; KIFBP [HPRD, InnateDB, SPIKE; PMID 16189514, 16713569]

Intercellular roles and location: cell surface, cell surface enzyme, cell surface ligand, extracellular, intracellular, peripheral, plasma membrane, plasma membrane peripheral, plasma membrane transmembrane, receptor, transmembrane, transmembrane predicted

Target: DPEP1
Identifier: P16444
Protein name: Dipeptidase 1